Irg1: innate immunity interactions
Curated in InnateDB. Organism: Mus musculus.

- Rela (p65) physically associates with the Irg1 enhancer (physical association; Irg1 DNA). chromatin immunoprecipitation assay, macrophage, bone marrow, PMID 23932714